# KSHV interferon regulatory factor-like protein 2
KEGG ortholog K21654
Symbol: vIRF2, K11

## Pathways
  Kaposi sarcoma-associated herpesvirus infection (map05167)
  Viral carcinogenesis (map05203)

## Networks
  Kaposi sarcoma-associated herpesvirus (KSHV) (nt06164)
  IFN signaling (cancer) (nt06222)
  TLR signaling (nt06517)
  KSHV vIRF1/2 to TLR3-IRF3 signaling pathway (N00161)
  KSHV vIRF2 to IFN signaling pathway (N00261)

## Functional classification
  KEGG Orthology (KO) > Brite Hierarchies > Viral protein families > Viral proteins
  Viral proteins > dsDNA viruses > Kaposi's sarcoma-associated herpesvirus (Human herpesvirus 8)

## References
  Burysek L and Pitha PM. Latently expressed human herpesvirus 8-encoded interferon regulatory factor 2 inhibits double-stranded RNA-activated protein kinase. J Virol 75:2345-52 (2001) doi:10.1128/JVI.75.5.2345-2352.2001
